GTF3A: innate immunity interactions
Curated in InnateDB. Organism: Homo sapiens.

- GTF3A interacts with CXCR2 (physical association). coimmunoprecipitation, epithelial cell, embryonic kidney cell line, PMID 11170396; affinity chromatography technology, PMID 11170396